Ether lipid metabolism
Source: KEGG, through Pathway Commons. Organism: Homo sapiens.
Linked maps: Glycerophospholipid metabolism
These relations were computed from reaction records, so a cited paper may support only one of the underlying steps.

Network:
CEPT1 catalyses a step that precedes the step catalysed by JMJD7-PLA2G4B, LPCAT2, LPCAT4, PAFAH2, PLA2G12B, PLA2G2C, PLPP3; PLA2G10, PLA2G12A, PLA2G2D, PLA2G2E, PLA2G2F, PLA2G3, PLA2G5, PLB1 [PMID 10191259]; PLA2G1B [PMID 6352085, 10191259, 14998370]; PLA2G2A [PMID 1904318, 2925608, 2925633, 8083230, 9272153, 9417066 and 19 more]; PLA2G4A [PMID 1904318, 2002059, 2925608, 2925633, 3346321, 8083230 and 24 more]; PLA2G4B [PMID 1904318, 2925608, 2925633, 8083230, 9417066, 9705332 and 18 more]; PLA2G4E [PMID 2925633, 9417066, 10092647, 10191259, 10336645, 10893425 and 11 more]; PLA2G6 [PMID 1904318, 2925608, 2925633, 3346321, 8083230, 8228618 and 23 more]; PLD1 [PMID 8530346, 9140189, 9582313, 9761774, 10191259, 10893425 and 3 more].
CHPT1 catalyses a step that precedes the step catalysed by JMJD7-PLA2G4B, LPCAT2, LPCAT4, PAFAH2, PLA2G10, PLA2G12A, PLA2G12B, PLA2G2C, PLA2G2D, PLA2G2E, PLA2G2F, PLA2G3, PLA2G4B, PLA2G4E, PLA2G5, PLB1, PLPP3; PLA2G1B [PMID 6352085]; PLA2G2A [PMID 9272153, 9417066]; PLA2G4A [PMID 2002059, 9671731, 10191259, 10359595, 10893425, 11080672 and 7 more]; PLA2G6 [PMID 9671731, 10191259, 10359595, 10893425, 11080672, 12216837 and 6 more]; PLD1 [PMID 20359546].
ENPP2 catalyses a step that precedes the step catalysed by PLD1.
ENPP6 catalyses a step that precedes the step catalysed by CEPT1, CHPT1, SELENOI.
Each of JMJD7-PLA2G4B, PLA2G10, PLA2G12A, PLA2G12B, PLA2G2C, PLA2G2D, PLA2G2E, PLA2G3, PLA2G5, PLB1 catalyses a step that precedes the step catalysed by CEPT1, CHPT1, ENPP2, ENPP6, LPCAT2, LPCAT4, PAFAH2, PLA2G2A, PLD1, SELENOI.
LPCAT2 catalyses a step that precedes the step catalysed by CEPT1, CHPT1, JMJD7-PLA2G4B, LPCAT4, PAFAH2, PLA2G10, PLA2G12A, PLA2G12B, PLA2G2C, PLA2G2D, PLA2G2E, PLA2G2F, PLA2G3, PLA2G5, PLB1, SELENOI; PLA2G1B [PMID 6352085]; PLA2G2A, PLA2G4B [PMID 1904318, 2925608, 8083230, 9417066, 9705332, 10085124 and 18 more]; PLA2G4A [PMID 1904318, 2002059, 2925608, 3346321, 8083230, 8228618 and 24 more]; PLA2G4E [PMID 15944408, 16243729, 16704971, 16864775, 17182612, 18195019 and 4 more]; PLA2G6 [PMID 1904318, 2925608, 3346321, 8083230, 8228618, 9417066 and 23 more].
LPCAT4 catalyses a step that precedes the step catalysed by CEPT1, CHPT1, ENPP2, ENPP6, JMJD7-PLA2G4B, LPCAT2, PAFAH2, PLA2G10, PLA2G12A, PLA2G12B, PLA2G2C, PLA2G2D, PLA2G2E, PLA2G3, PLA2G5, PLB1, SELENOI; PLA2G1B [PMID 6352085]; PLA2G2A, PLA2G4B [PMID 1904318, 2925608, 2925633, 8083230, 9212163, 9417066 and 33 more]; PLA2G2F [PMID 9212163, 9461603, 12359733, 15367102, 15485873, 16243729 and 10 more]; PLA2G4A [PMID 1904318, 2002059, 2925608, 2925633, 3346321, 8083230 and 39 more]; PLA2G4E [PMID 2925633, 9417066, 10092647, 10336645, 12359733, 15695510 and 16 more]; PLA2G6 [PMID 1904318, 2925608, 2925633, 3346321, 8083230, 8228618 and 28 more]; PLD1 [PMID 8530346, 9140189, 9582313, 9761774, 16243729, 16704971 and 6 more].
PAFAH2 catalyses a step that precedes the step catalysed by CEPT1, CHPT1, JMJD7-PLA2G4B, LPCAT2, LPCAT4, PLA2G10, PLA2G12A, PLA2G12B, PLA2G1B, PLA2G2A, PLA2G2C, PLA2G2D, PLA2G2E, PLA2G2F, PLA2G3, PLA2G4A, PLA2G4B, PLA2G4E, PLA2G5, PLA2G6, PLB1, SELENOI.
PLA2G1B catalyses a step that precedes the step catalysed by CEPT1, CHPT1, ENPP6, PAFAH2, PLA2G2A, PLD1, SELENOI; ENPP2 [PMID 14998370]; LPCAT2, LPCAT4 [PMID 6352085].
PLA2G2A catalyses a step that precedes the step catalysed by CEPT1, CHPT1, ENPP2, ENPP6, JMJD7-PLA2G4B, PAFAH2, PLA2G10, PLA2G12A, PLA2G12B, PLA2G1B, PLA2G2C, PLA2G2D, PLA2G2E, PLA2G2F, PLA2G3, PLA2G5, PLA2G6, PLB1, PLD1, SELENOI; LPCAT2 [PMID 1904318, 2925608, 8083230, 9417066, 9705332, 10085124 and 18 more]; LPCAT4 [PMID 1904318, 2925608, 2925633, 8083230, 9212163, 9417066 and 33 more]; PLA2G4A [PMID 1904318, 2925608, 8083230, 9272153, 9417066, 9430701 and 13 more]; PLA2G4B, PLA2G4E [PMID 1904318, 2925608, 8083230, 9417066, 9705332, 10085124 and 11 more].
PLA2G2F catalyses a step that precedes the step catalysed by CEPT1, CHPT1, ENPP2, ENPP6, LPCAT2, PAFAH2, PLA2G2A, PLD1, SELENOI; LPCAT4 [PMID 9212163, 9461603, 12359733, 15367102, 15485873, 16243729 and 10 more].
PLA2G4A catalyses a step that precedes the step catalysed by CEPT1, CHPT1, ENPP2, ENPP6, PAFAH2, PLA2G2A, PLD1, SELENOI; LPCAT2 [PMID 1904318, 2002059, 2925608, 8083230, 9417066, 9705332 and 19 more]; LPCAT4 [PMID 1904318, 2002059, 2925608, 2925633, 8083230, 9212163 and 34 more].
PLA2G4B catalyses a step that precedes the step catalysed by CEPT1, CHPT1, ENPP2, ENPP6, PAFAH2, PLA2G2A, PLD1, SELENOI; LPCAT2 [PMID 1904318, 2925608, 8083230, 9417066, 9705332, 10085124 and 18 more]; LPCAT4 [PMID 1904318, 2925608, 2925633, 8083230, 9212163, 9417066 and 33 more].
PLA2G4E catalyses a step that precedes the step catalysed by CEPT1, CHPT1, ENPP2, ENPP6, PAFAH2, PLA2G2A, PLD1, SELENOI; LPCAT2 [PMID 15944408, 16243729, 16704971, 16864775, 17182612, 18195019 and 4 more]; LPCAT4 [PMID 2925633, 9417066, 10092647, 10336645, 12359733, 15695510 and 16 more].
PLA2G6 catalyses a step that precedes the step catalysed by CEPT1, CHPT1, ENPP2, ENPP6, PAFAH2, PLA2G2A, PLD1, SELENOI; LPCAT2 [PMID 1904318, 2925608, 8083230, 9417066, 9705332, 10085124 and 18 more]; LPCAT4 [PMID 1904318, 2925608, 2925633, 8083230, 9417066, 9705332 and 23 more].
PLPP3 catalyses a step that precedes the step catalysed by CEPT1 [PMID 10191259]; CHPT1; SELENOI [PMID 17132865].
SELENOI catalyses a step that precedes the step catalysed by JMJD7-PLA2G4B, LPCAT2, LPCAT4, PAFAH2, PLA2G10, PLA2G12A, PLA2G12B, PLA2G2C, PLA2G2D, PLA2G2E, PLA2G2F, PLA2G3, PLA2G5, PLB1, PLD1, PLPP3; PLA2G1B [PMID 14998370, 17132865]; PLA2G2A [PMID 2925633, 9272153, 9417066, 10092647, 10191259, 10336645 and 12 more]; PLA2G4A, PLA2G4B, PLA2G4E, PLA2G6 [PMID 2925633, 9417066, 10092647, 10191259, 10336645, 10893425 and 11 more].
Each of CMP, 1-alkyl-2-acetyl-sn-glycerol, CDP-ethanolamine, 1-O-(alk-1-enyl)-2-O-acylglycerol, 1-alkyl-2-acyl-sn-glycero-3-phosphoethanolamine is consumed under control of CEPT1, CHPT1, SELENOI.
PAF is consumed under control of CEPT1, CHPT1, LPCAT2, PAFAH2, SELENOI.
1-alkyl 2-acylglycerol 3-phosphate is consumed under control of PLPP3.
Each of coenzyme A, 1-alkyl-sn-glycero-3-phosphocholine is consumed under control of JMJD7-PLA2G4B, LPCAT2, LPCAT4, PAFAH2, PLA2G10, PLA2G12A, PLA2G12B, PLA2G1B, PLA2G2A, PLA2G2C, PLA2G2D, PLA2G2E, PLA2G2F, PLA2G3, PLA2G4A, PLA2G4B, PLA2G4E, PLA2G5, PLA2G6, PLB1.
acetyl-CoA is consumed under control of LPCAT2, PAFAH2.
acetic acid is consumed under control of PAFAH2.
1-(alk-1-enyl)-sn-glycero-3-phosphoethanolamine is consumed under control of ENPP2 [PMID 12176993]; ENPP6, JMJD7-PLA2G4B, LPCAT4, PLA2G10, PLA2G12A, PLA2G12B, PLA2G1B, PLA2G2A, PLA2G2C, PLA2G2D, PLA2G2E, PLA2G2F, PLA2G3, PLA2G4A, PLA2G4B, PLA2G4E, PLA2G5, PLA2G6, PLB1.
Each of 1-acylglycerone 3-phosphate, 1-alkylglycerone 3-phosphate is consumed under control of AGPS.
CDP-choline is consumed under control of CEPT1, CHPT1 [PMID 10191259, 10893425, 12216837, 12221122]; SELENOI.
long-chain fatty alcohol is consumed under control of AGPS [PMID 8186247].
1-(alk-1-enyl)-2-acyl-sn-glycero-3-phosphoethanolamine is consumed under control of CEPT1, CHPT1, JMJD7-PLA2G4B, LPCAT4, PLA2G10, PLA2G12A, PLA2G12B, PLA2G1B, PLA2G2A, PLA2G2C, PLA2G2D, PLA2G2E, PLA2G2F, PLA2G3, PLA2G4A, PLA2G4B, PLA2G4E, PLA2G5, PLA2G6, PLB1, PLD1, SELENOI.
acyl-CoA is consumed under control of JMJD7-PLA2G4B, PLA2G10, PLA2G12A, PLA2G12B, PLA2G1B, PLA2G2A, PLA2G2C, PLA2G2D, PLA2G2E, PLA2G2F, PLA2G3, PLA2G4A, PLA2G4B, PLA2G4E, PLA2G5, PLA2G6, PLB1; LPCAT2 [PMID 16243729, 16704971, 16864775, 17182612, 18195019, 18458083 and 1 more]; LPCAT4 [PMID 9212163, 9461603, 15367102, 15485873, 16243729, 16495223 and 14 more].
monocarboxylic acid anion is consumed under control of JMJD7-PLA2G4B, LPCAT4, PLA2G10, PLA2G12A, PLA2G12B, PLA2G1B, PLA2G2A, PLA2G2C, PLA2G2D, PLA2G2E, PLA2G2F, PLA2G3, PLA2G4A, PLA2G4B, PLA2G4E, PLA2G5, PLA2G6, PLB1.
2-acyl-1-alkyl-sn-glycero-3-phosphocholine is consumed under control of JMJD7-PLA2G4B, LPCAT2, LPCAT4, PLA2G10, PLA2G12A, PLA2G12B, PLA2G1B, PLA2G2A, PLA2G2C, PLA2G2D, PLA2G2E, PLA2G2F, PLA2G3, PLA2G4A, PLA2G4B, PLA2G4E, PLA2G5, PLA2G6, PLB1.
1-alkyl-2-acyl-sn-glycerol is consumed under control of CEPT1 [PMID 226153]; CHPT1, PLPP3, SELENOI.
CMP is used to produce 1-O-(alk-1-enyl)-2-O-acylglycerol, 1-alkyl-2-acetyl-sn-glycerol, 1-alkyl-2-acyl-sn-glycerol, CDP-choline, CDP-ethanolamine.
PAF is used to produce 1-alkyl-2-acetyl-sn-glycerol, 1-alkyl-sn-glycero-3-phosphocholine, CDP-choline, acetic acid, acetyl-CoA.
1-alkyl 2-acylglycerol 3-phosphate is used to produce 1-alkyl-2-acyl-sn-glycerol.
coenzyme A is used to produce 1-(alk-1-enyl)-sn-glycero-3-phosphoethanolamine, 1-alkyl-sn-glycero-3-phosphocholine, acetyl-CoA, acyl-CoA.
acetyl-CoA is used to produce PAF, coenzyme A.
acetic acid is used to produce PAF.
1-(alk-1-enyl)-sn-glycero-3-phosphoethanolamine is used to produce 1-(alk-1-enyl)-2-acyl-sn-glycero-3-phosphoethanolamine, 1-(alk-1-enyl)-sn-glycerol, C15646, O-phosphoethanolamine, coenzyme A, ethanolamine.
Each of 1-acylglycerone 3-phosphate, long-chain fatty alcohol is used to produce 1-alkylglycerone 3-phosphate.
1-alkyl-2-acetyl-sn-glycerol is used to produce CMP, PAF.
CDP-choline is used to produce 2-acyl-1-alkyl-sn-glycero-3-phosphocholine, CMP, PAF.
CDP-ethanolamine is used to produce 1-(alk-1-enyl)-2-acyl-sn-glycero-3-phosphoethanolamine, 1-alkyl-2-acyl-sn-glycero-3-phosphoethanolamine, CMP.
1-O-(alk-1-enyl)-2-O-acylglycerol is used to produce 1-(alk-1-enyl)-2-acyl-sn-glycero-3-phosphoethanolamine, CMP.
1-alkylglycerone 3-phosphate is used to produce 1-acylglycerone 3-phosphate, long-chain fatty alcohol.
1-(alk-1-enyl)-2-acyl-sn-glycero-3-phosphoethanolamine is used to produce 1-(alk-1-enyl)-sn-glycero-3-phosphoethanolamine, 1-O-(alk-1-enyl)-2-O-acylglycerol, C15647, CDP-ethanolamine, acyl-CoA, ethanolamine, monocarboxylic acid anion.
acyl-CoA is used to produce 1-(alk-1-enyl)-2-acyl-sn-glycero-3-phosphoethanolamine, 2-acyl-1-alkyl-sn-glycero-3-phosphocholine, coenzyme A.
1-alkyl-sn-glycero-3-phosphocholine is used to produce 2-acyl-1-alkyl-sn-glycero-3-phosphocholine, PAF, coenzyme A.
monocarboxylic acid anion is used to produce 1-(alk-1-enyl)-2-acyl-sn-glycero-3-phosphoethanolamine, 2-acyl-1-alkyl-sn-glycero-3-phosphocholine.
2-acyl-1-alkyl-sn-glycero-3-phosphocholine is used to produce 1-alkyl-sn-glycero-3-phosphocholine, acyl-CoA, monocarboxylic acid anion.
1-alkyl-2-acyl-sn-glycero-3-phosphoethanolamine is used to produce 1-alkyl-2-acyl-sn-glycerol, CDP-ethanolamine.
1-alkyl-2-acyl-sn-glycerol is used to produce 1-alkyl 2-acylglycerol 3-phosphate, 1-alkyl-2-acyl-sn-glycero-3-phosphoethanolamine, 2-acyl-1-alkyl-sn-glycero-3-phosphocholine, CMP.
AGPS controls production of 1-acylglycerone 3-phosphate, long-chain fatty alcohol; 1-alkylglycerone 3-phosphate [PMID 8186247].
CEPT1 controls production of 1-(alk-1-enyl)-2-acyl-sn-glycero-3-phosphoethanolamine, 1-O-(alk-1-enyl)-2-O-acylglycerol, 1-alkyl-2-acetyl-sn-glycerol, 1-alkyl-2-acyl-sn-glycerol, CDP-choline, CDP-ethanolamine, CMP, PAF; 1-alkyl-2-acyl-sn-glycero-3-phosphoethanolamine, 2-acyl-1-alkyl-sn-glycero-3-phosphocholine [PMID 226153].
Each of CHPT1, SELENOI controls production of 1-(alk-1-enyl)-2-acyl-sn-glycero-3-phosphoethanolamine, 1-O-(alk-1-enyl)-2-O-acylglycerol, 1-alkyl-2-acetyl-sn-glycerol, 1-alkyl-2-acyl-sn-glycero-3-phosphoethanolamine, 1-alkyl-2-acyl-sn-glycerol, 2-acyl-1-alkyl-sn-glycero-3-phosphocholine, CDP-choline, CDP-ethanolamine, CMP, PAF.
ENPP2 controls production of C15646, ethanolamine.
ENPP6 controls production of 1-(alk-1-enyl)-sn-glycerol, O-phosphoethanolamine.
Each of JMJD7-PLA2G4B, LPCAT4, PLA2G10, PLA2G12A, PLA2G12B, PLA2G1B, PLA2G2A, PLA2G2C, PLA2G2D, PLA2G2E, PLA2G2F, PLA2G3, PLA2G4A, PLA2G4B, PLA2G4E, PLA2G5, PLA2G6, PLB1 controls production of 1-(alk-1-enyl)-2-acyl-sn-glycero-3-phosphoethanolamine, 1-(alk-1-enyl)-sn-glycero-3-phosphoethanolamine, 1-alkyl-sn-glycero-3-phosphocholine, 2-acyl-1-alkyl-sn-glycero-3-phosphocholine, acyl-CoA, coenzyme A, monocarboxylic acid anion.
LPCAT2 controls production of 1-alkyl-sn-glycero-3-phosphocholine, 2-acyl-1-alkyl-sn-glycero-3-phosphocholine, PAF, acetyl-CoA, acyl-CoA, coenzyme A.
PAFAH2 controls production of PAF, acetyl-CoA, coenzyme A; acetic acid [PMID 9494101, 21882811, 25707358]; 1-alkyl-sn-glycero-3-phosphocholine [PMID 7669037, 8028668, 8955149].
PLD1 controls production of C15647, ethanolamine.
PLPP3 controls production of 1-alkyl 2-acylglycerol 3-phosphate, 1-alkyl-2-acyl-sn-glycerol.
CMP reacts with 1-(alk-1-enyl)-2-acyl-sn-glycero-3-phosphoethanolamine, 1-alkyl-2-acyl-sn-glycero-3-phosphoethanolamine, PAF.
PAF reacts with coenzyme A.
coenzyme A reacts with 1-(alk-1-enyl)-2-acyl-sn-glycero-3-phosphoethanolamine, 2-acyl-1-alkyl-sn-glycero-3-phosphocholine.
Each of acetyl-CoA, acetic acid, acyl-CoA reacts with 1-alkyl-sn-glycero-3-phosphocholine.
1-(alk-1-enyl)-sn-glycero-3-phosphoethanolamine reacts with acyl-CoA, monocarboxylic acid anion.
1-acylglycerone 3-phosphate reacts with long-chain fatty alcohol.
1-alkyl-2-acetyl-sn-glycerol reacts with CDP-choline.
Each of CDP-choline, phosphoric acid reacts with 1-alkyl-2-acyl-sn-glycerol.
CDP-ethanolamine reacts with 1-O-(alk-1-enyl)-2-O-acylglycerol, 1-alkyl-2-acyl-sn-glycerol.
1-alkyl-sn-glycero-3-phosphocholine reacts with monocarboxylic acid anion.

Genes (28): AGPS, CEPT1, CHPT1, ENPP2, ENPP6, JMJD7-PLA2G4B, LPCAT2, LPCAT4, PAFAH2, PLA2G10, PLA2G12A, PLA2G12B, PLA2G1B, PLA2G2A, PLA2G2C, PLA2G2D, PLA2G2E, PLA2G2F, PLA2G3, PLA2G4A, PLA2G4B, PLA2G4E, PLA2G5, PLA2G6, PLB1, PLD1, PLPP3, SELENOI
Small molecules (27): 1-(alk-1-enyl)-2-acyl-sn-glycero-3-phosphoethanolamine; 1-(alk-1-enyl)-sn-glycero-3-phosphoethanolamine; 1-(alk-1-enyl)-sn-glycerol; 1-O-(alk-1-enyl)-2-O-acylglycerol; 1-acylglycerone 3-phosphate; 1-alkyl 2-acylglycerol 3-phosphate; 1-alkyl-2-acetyl-sn-glycerol; 1-alkyl-2-acyl-sn-glycero-3-phosphoethanolamine; 1-alkyl-2-acyl-sn-glycerol; 1-alkyl-sn-glycero-3-phosphocholine; 1-alkylglycerone 3-phosphate; 2-acyl-1-alkyl-sn-glycero-3-phosphocholine; C15646; C15647; CDP-choline; CDP-ethanolamine; CMP; O-phosphoethanolamine; PAF; acetic acid; acetyl-CoA; acyl-CoA; coenzyme A; ethanolamine; long-chain fatty alcohol; monocarboxylic acid anion; phosphoric acid